Relations of Homo sapiens THSD7B in Comparative Toxicogenomics Database, through Pathway Commons
This database curates links between chemicals and genes. Its gene-to-gene pairs are inferred by rule, often only because both genes are linked to the same chemical, so the cited papers may not show a direct effect.

THSD7B has its expression controlled by NOG [PMID 27188386].
THSD7B is affected by 4,4'-sulfonyldiphenol [PMID 31601247]; Arsenic [PMID 25304211]; Arsenic Trioxide [PMID 26705709]; aflatoxin M1 [PMID 30928695]; all-trans-retinoic acid [PMID 21934132]; aristolochic acid A [PMID 33212167]; benzo[a]pyrene [PMID 27901495]; bisphenol A [PMID 31601247]; caffeine [PMID 35688186]; carbamazepine [PMID 25979313]; crocidolite asbestos [PMID 29523930]; dorsomorphin [PMID 27188386]; fulvestrant [PMID 31601247]; paracetamol [PMID 22230336]; trichostatin A [PMID 24935251]; valproic acid [PMID 23179753, 24383497, 24935251, 25979313, 26272509, 27188386 and 1 more].